MNXR133348: glutamate dehydrogenase

Reaction: NADH (MNXM10) + H(+) (MNXM1) + 4-methylsulfanyl-2-oxobutanoate (MNXM276) + NH4(+) (MNXM729302) = L-methionine (MNXM738804) + NAD(+) (MNXM8) + H2O (WATER)
Mass and charge balanced.
Compounds:
- NADH (MNXM10; chebi:57945), C21H27N7O14P2, charge -2, SMILES NC(=O)C1=CN([C@@H]2O[C@H](COP(=O)([O-])OP(=O)([O-])OC[C@H]3O[C@@H](N4C=NC5=C4N=CN=C5N)[C@H](O)[C@@H]3O)[C@@H](O)[C@H]2O)C=CC1
- H(+) (MNXM1; mnx:PROTON), H, charge 1, SMILES [H+]
- 4-methylsulfanyl-2-oxobutanoate (MNXM276; chebi:16723), C5H7O3S, charge -1, SMILES CSCCC(=O)C(=O)[O-]
- NH4(+) (MNXM729302; chebi:28938), H4N, charge 1, SMILES [H][N+]([H])([H])[H]
- L-methionine (MNXM738804; chebi:57844), C5H11NO2S, charge 0, SMILES CSCC[C@H]([NH3+])C(=O)[O-]
- NAD(+) (MNXM8; chebi:57540), C21H26N7O14P2, charge -1, SMILES NC(=O)C1=CC=C[N+]([C@@H]2O[C@H](COP(=O)([O-])OP(=O)([O-])OC[C@H]3O[C@@H](N4C=NC5=C4N=CN=C5N)[C@H](O)[C@@H]3O)[C@@H](O)[C@H]2O)=C1
- H2O (WATER; mnx:WATER), H2O, charge 0, SMILES [H]O[H]
EC numbers: 1.4.1.2 (glutamate dehydrogenase); 1.4.1.20 (phenylalanine dehydrogenase)

The same reaction in each source database:
- SABIO-RK 7281: NAD+ + H2O + L-Methionine = NADH + H+ + NH3 + 4-Methylthio-2-oxobutanoate
